Astrocytes protect dopaminergic neurons against aminochrome neurotoxicity
Commentary: Evaluation of Models of Parkinson's Disease. Patricia Muñoz, et al. Front Neurosci. 2016;10:161. PMC4835501, F1

Astrocytes protect dopaminergic neurons against aminochrome neurotoxicity. Astrocytes secrete GSTM2 which is internalized by dopaminergic neurons in order to increase their protection against aminochrome. Dopamine oxidation to neuromelanin is a harmless pathway due to the presence of DT-diaphorase and GSTM2 that prevent aminochrome-dependent neurotoxicity by inhibiting the formation of alpha-synuclein (SNCA) neurotoxic oligomers, mitochondrial dysfunction, oxidative stress, autophagy, and proteasome dysfunction and endoplasmic reticulum stress.
